MNXR168635: reaction in the MetaNetX namespace

Reaction: (3E,5Z)-octadienoyl-CoA (MNXM149416) = (2E,4E)-octadienoyl-CoA (MNXM87540)
Mass and charge balanced.

The same reaction in each source database:
- Rhea 45244: (3E,5Z)-octadienoyl-CoA = (2E,4E)-octadienoyl-CoA
